Pathway: CMP-3-deoxy-D-manno-octulosonate biosynthesis
Organism: Ralstonia nicotianae (strain ATCC BAA-1114 / GMI1000) (Ralstonia solanacearum)

Class: Nucleotide-sugar biosynthesis

Sub-pathway: CMP-3-deoxy-D-manno-octulosonate from 3-deoxy-D-manno-octulosonate and CTP
Step 1 of 1: 3-deoxy-manno-octulosonate cytidylyltransferase, gene kdsB (RSc2532), UniProt Q8XWE2, EC 2.7.7.38
  3-deoxy-alpha-D-manno-oct-2-ulosonate + CTP = CMP-3-deoxy-beta-D-manno-octulosonate + diphosphate [RHEA:23448]
  Location: Cytoplasm
  Function: Activates KDO (a required 8-carbon sugar) for incorporation into bacterial lipopolysaccharide in Gram-negative bacteria.
  Evidence for the pathway: by sequence model
